EC 3.1.26.3: ribonuclease III (BRENDA) (part 3 of 7)
Reaction: Endonucleolytic cleavage to 5'-phosphomonoester

Sam, M.; Henras, A.K.; Chanfreau, G. A conserved major groove antideterminant for Saccharomyces cerevisiae RNase III recognition (2005), Biochemistry, 44, 4181-4187.
Organisms: Saccharomyces cerevisiae
Substrates and products: specificity of cleavage by Rnt1p relies on the presence of RNA tetraloop structures with the consensus sequence AGNN at the top of the target dsRNA. Identification of exocyclic groups of purines in the major groove downstream of the tetraloop as a major antideterminant in RNase III activity
Names used: RNase III double-stranded RNA endonuclease

Bhogal, R.K.; Mitchell, A.L.; Coen, C.W. Identification of putative rat ribonuclease III by differential display: a novel rat mRNA expressed in a circadian manner in the rat suprachiasmatic nucleus (2004), Brain Res. Mol. Brain Res., 131, 51-57.
Organisms: Rattus norvegicus
Protein: Q67B98 (identification of a novel rat mRNA sequence that is highly homologous to human ribonuclease III by differential display)
Source tissue: brain
Names used: ribonuclease III-like protein

Zhang, H.; Kolb, F.A.; Jaskiewicz, L.; Westhof, E.; Filipowicz, W. Single processing center models for human Dicer and bacterial RNase III (2004), Cell, 118, 57-68.
Organisms: Escherichia coli, Homo sapiens
Substrates and products: double-stranded RNA + H2O -> 5'-phosphooligonucleotides (Dicer is a multidomain ribonuclease that processes double-stranded RNAs (dsRNAs) to 21 nt small interfering RNAs (siRNAs) during RNA interference, and excises microRNAs from precursor hairpins. Dicer contains two domains related to the bacterial dsRNA specific endonuclease, RNase III, which is known to function as a homodimer. Enzyme has only one processing center, containing two RNA cleavage sites and generating products with 2 nt 3' overhangs. It is proposed that Dicer functions through intramolecular dimerization of its two RNase III domains, assisted by the flanking RNA binding domains, PAZ and dsRBD) [Escherichia coli, Homo sapiens]
Names used: Dicer [Escherichia coli, Homo sapiens]

Gan, J.; Tropea, J.E.; Austin, B.P.; Court, D.L.; Waugh, D.S.; Ji, X. Structural insight into the mechanism of double-stranded RNA processing by ribonuclease III (2006), Cell, 124, 355-366.
Organisms: Aquifex aeolicus
Substrates and products: double-stranded RNA + H2O -> ? (RNA 5, a 30 base stem-loop RNA of the sequence 5 '-AUAAAGGUCAUUCGCAAGAGUGGCCUUUAU-3', is cleaved by RNase III (D44N) from Aquifex aeolicus. The products of the reaction include a dinucleotide 5'-AU-3' and a 28 base stem-loop RNA with a two-base 3' overhang (RNA 6). Two RNA 6 molecules and a dimeric mutant enzyme D44N molecule form a product complex)
Metals and ions: Mg2+
Variants: D44N (mutant enzyme with greatly reduced activity); D44N (mutant with greatly reduced activity); E110Q (mutant enzyme has negligible RNA cleavage activity but retains its RNA binding affinity)
Crystal structure: crystal structure of Aquifex aeolicus mutant enzyme D44N with double-stranded RNA bound in its catalytic valley; the structure of Aa-D44N RNase III in complex with a RNA product is determined at a resolution of 2.05 A
Cloning: expression of mutant enzyme D44N in Escherichia coli; the full-length Aa-D44N is cloned for overproduction of the enzyme in Escherichia coli BL21DE3 CodonPlus-RIL cells
Purification: mutant enzyme D44N
Names used: Aa-RNase III; ribonuclease III; RNase III

Leulliot, N.; Quevillon-Cheruel, S.; Graille, M.; van Tilbeurgh, H.; Leeper, T.C.; Godin, K.S.; Edwards, T.E.; Sigurdsson, S.T.; Rozenkrants, N.; Nagel, R.J.; Ares, M.; Varani, G. A new alpha-helical extension promotes RNA binding by the dsRBD of Rnt1p RNAse III (2004), EMBO J., 23, 2468-2477.
Organisms: Saccharomyces cerevisiae
Protein: RNT1 (Q02555)
Natural substrates and products: the enzyme plays an important role in the maturation of a diverse set of RNAs
Substrates and products: double-stranded RNA + H2O -> 5'-phosphooligonucleotides (the enzymatic activity requires a conserved catalytic domain, while RNA binding requires the double-stranded RNA-binding domain at the C-terminus of the protein. Rnt1p specifically cleaves RNAs that possess short irregular stem-loops containing 1214 base pairs interrupted by internal loops and bulges and capped by conserved AGNN tetraloops. A new carboxy-terminal helix following a canonical ds double-stranded RNA-binding domain structure allows the Rnt1p double-stranded RNA-binding domain to bind to short RNA stem-loops by modulating the conformation of helix a1, a key RNA-recognition element of the double-stranded RNA-binding domain)
Names used: RNase III; RNT1

Huntzinger, E.; Boisset, S.; Saveanu, C.; Benito, Y.; Geissmann, T.; Namane, A.; Lina, G.; Etienne, J.; Ehresmann, B.; Ehresmann, C.; Jacquier, A.; Vandenesch, F.; Romby, P. Staphylococcus aureus RNAIII and the endoribonuclease III coordinately regulate spa gene expression (2005), EMBO J., 24, 824-835.
Organisms: Staphylococcus aureus
Natural substrates and products: RNAIII and the endoribonuclease III coordinately regulate spa gene expression

Kreuze, J.F.; Savenkov, E.I.; Cuellar, W.; Li, X.; Valkonen, J.P. Viral class 1 RNase III involved in suppression of RNA silencing (2005), J. Virol., 79, 7227-7238.
Organisms: sweet potato chlorotic stunt virus
Natural substrates and products: double-stranded RNA + H2O -> 5'-phosphooligonucleotides (dsRNA-specific endonuclease activity enhances the RNA-silencing suppression activity of another protein (p22) encoded by SPCSV. RNase3 and p22 coexpression reduce siRNA accumulation more efficiently than p22 alone in Nicotiana benthamiana leaves expressing a strong silencing inducer (i.e., dsRNA). RNase3 does not cause intracellular silencing suppression or reduce accumulation of siRNA in the absence of p22 or enhance silencing suppression activity of a protein encoded by a heterologous virus)
Substrates and products: double-stranded RNA + H2O -> 5'-phosphooligonucleotides
Names used: RNase3; TNase III

Sun, W.; Pertzev, A.; Nicholson, A.W. Catalytic mechanism of Escherichia coli ribonuclease III: kinetic and inhibitor evidence for the involvement of two magnesium ions in RNA phosphodiester hydrolysis (2005), Nucleic Acids Res., 33, 807-815.
Organisms: Escherichia coli
Substrates and products: double-stranded RNA + H2O -> ? (R1.1 RNA)
Metals and ions: Mg2+ (divalent metal required, Mg2+ is the preffered species, evidennce for involvement of two Mg2+ ions in phosphodiester hydrolysis); Mn2+ (divalent metal required, Mn2+ can replace Mg2+ in activation)
Inhibitors (-): 2-hydroxyisoquinoline-1,3-dione (inhibits cleavage of R1.1 RNA, IC50: 0.014 mM for Mg2+-supported reaction, 0.008 mM for Mn2+-suppoeted reaction, noncompetitive inhibition)
IC50: 0.014 mM for 2-hydroxyisoquinoline-1,3-dione (inhibits cleavage of R1.1 RNA, IC50: 0.014 mM for Mg2+-supported reaction, 0.008 mM for Mn2+-suppoeted reaction, noncompetitive inhibition)
Names used: RNase III

Wu, H.; Henras, A.; Chanfreau, G.; Feigon, J. Structural basis for recognition of the AGNN tetraloop RNA fold by the double-stranded RNA-binding domain of Rnt1p RNase III (2004), Proc. Natl. Acad. Sci. USA, 101, 8307-8312.
Organisms: Saccharomyces cerevisiae
Protein: RNT1 (Q02555)
Substrates and products: double-stranded RNA + H2O -> 5'-phosphooligonucleotides (the observed interactions between helix alpha1 in the double-stranded RNA binding domain RNA complex in vitro are required for substrate recognition in the context of the entire protein in vivo. The endonuclease domain of Rnt1p is almost immediately N-terminal to the helix alpha1)
Names used: Rnt1p RNase III

Henras, A.K.; Sam, M.; Hiley, S.L.; Wu, H.; Hughes, T.R.; Feigon, J.; Chanfreau, G.F. Biochemical and genomic analysis of substrate recognition by the double-stranded RNA binding domain of yeast RNase III (2005), RNA, 11, 1225-1237.
Organisms: Saccharomyces cerevisiae
Protein: RNT1 (Q02555)
Substrates and products: double-stranded RNA + H2O -> ? (2'-hydroxyl groups of nucleotides of the tetraloop or adjacent base pairs are predicted to interact with residues of alpha-helix 1 are important for Rnt1p cleavage in vitro)
Variants: K371A (dissociation constant for RNA is 2.1fold higher than the wild-type value); M368A (dissociation constant for RNA is 1.4fold higher than the wild-type value); M368E (dissociation constant for RNA is nearly identical to wild-type value); R372A (dissociation constant for RNA is nearly identical to wild-type value); S376E (dissociation constant for RNA is 1.3fold higher than the wild-type value)
Names used: Rnt1p

Gan, J.; Tropea, J.E.; Austin, B.P.; Court, D.L.; Waugh, D.S.; Ji, X. Intermediate states of ribonuclease III in complex with double-stranded RNA (2005), Structure, 13, 1435-1442.
Organisms: Aquifex aeolicus
Protein: rnc (O67082)
Crystal structure: hanging-drop vapour-diffusion method at 19°C. Crystallisation of the mutant enzyme E110Q in complex with dsRNA 2-2 formed by self-complementary sequence 5'-CGAACUUCGCG-3', complex of wild-type enzyme with dsRNA 3-3 formed by self-complementary sequence 5'-AAAUAUAUAUUU-3', complex of wild-type enzyme with dsRNA 4-4 formed by self-complementary sequence 5'-CGCGAAUUCGCG-3' and complex of mutant enzyme E110Q with dsRNA 4-4 formed by self-complementary sequence 5'-CGCGAAUUCGCG-3'

Ji, X. Structural basis for non-catalytic and catalytic activities of ribonuclease III (2006), Acta Crystallogr. Sect. D, 62, 933-940.
Organisms: Aquifex aeolicus, Escherichia coli, Homo sapiens, Saccharomyces cerevisiae, Thermotoga maritima
Protein: rnc (O67082) [Aquifex aeolicus]; rnc (P0A7Y0) (rnc (P0A7Y0): K12) [Escherichia coli]; DROSHA (Q9NRR4), DICER1 (Q9UPY3) [Homo sapiens]; RNT1 (Q02555) [Saccharomyces cerevisiae]
Natural substrates and products: double-stranded RNA + H2O -> 5'-phosphooligonucleotides (responsible for processing of dsRNA) [Aquifex aeolicus]; double-stranded RNA + H2O -> 5'-phosphooligonucleotides (responsible for processing of dsRNA; product: small duplex products of 10-18 base pairs) [Thermotoga maritima, Escherichia coli]; as a binding protein, RNase III binds and stabilizes certain RNAs, thus suppressing the expression of certain genes [Escherichia coli]
Metals and ions: Ca2+ (inactive) [Escherichia coli]; Co2+ (can substitute for Mg2+) [Escherichia coli]; Mg2+ [Escherichia coli, Aquifex aeolicus, Homo sapiens, Saccharomyces cerevisiae]; Mg2+ (required) [Escherichia coli, Aquifex aeolicus]; Mn2+ [Aquifex aeolicus]; Mn2+ (can substitute for Mg2+) [Escherichia coli]; Ni2+ (can substitute for Mg2+) [Escherichia coli]; Sr2+ (inactive) [Escherichia coli]; Zn2+ (inactive) [Escherichia coli]
Variants: D44N (mutation of the cleavage site) [Aquifex aeolicus]; E110A (uncoupling of the dsRNA-binding and processing abilities of the enzyme) [Aquifex aeolicus]; E110K (loss of Mg2+ binding capacity, non-functional, uncoupling of the dsRNA-binding and processing abilities of the enzyme) [Aquifex aeolicus]; E110K (mutation of the cleavage site) [Aquifex aeolicus]; E110Q (uncoupling of the dsRNA-binding and processing abilities of the enzyme) [Aquifex aeolicus]; Q153P (the Q153P substitution in the middle of the flexible linker between the endoND and the dsRBD abolish RNA-cleavage activity) [Escherichia coli]
Subunits: dimer [Thermotoga maritima, Escherichia coli, Aquifex aeolicus]
Crystal structure: 12 three-dimensional structures of bacterial RNase III in various forms have been reported [Escherichia coli, Aquifex aeolicus]; in complex with dsRNA, in the presence of Mg2+ or Mn2+ one metal ion bound per polypeptide chain [Aquifex aeolicus]; RNA-free structure of full length RNase III, comparison with crystal structures of Aquifex aeolicus RNase-dsRNA complex indicates dramatic conformational changes upon dsRNA binding [Thermotoga maritima]
Names used: Aa-RNase III [Aquifex aeolicus]; Dicer [Homo sapiens]; Drosha [Homo sapiens]; Ec-RNase III [Escherichia coli]; Hs-Dicer [Homo sapiens]; Hs-Drosha [Homo sapiens]; ribonuclease III [Aquifex aeolicus, Homo sapiens]; RNase III [Escherichia coli, Aquifex aeolicus, Homo sapiens]; Rnt1p [Saccharomyces cerevisiae]; Sc-Rnt1p [Saccharomyces cerevisiae]; Tm-RNase III [Thermotoga maritima]

Takeshita, D.; Zenno, S.; Lee, W.C.; Nagata, K.; Saigo, K.; Tanokura, M. Crystallization and preliminary X-ray analysis of the C-terminal RNase III domain of human Dicer (2006), Acta Crystallogr. Sect. F, 62, 402-404.
Organisms: Homo sapiens
Protein: DICER1 (Q9UPY3)
Natural substrates and products: double-stranded RNA + H2O -> 5'-phosphooligonucleotides (involved in the production of short interfering RNAs (siRNAs) and for the processing of precursor miRNAs (pre-miRNAs) into microRNAs (miRNAs))
Crystal structure: recombinant protein including His-tag by sitting drop vapor diffusion method
Cloning: region encoding the RNase IIIb domain (residues 1660-1852) expressed as His-tag fusion protein in Escherichia coli BL21 star (DE3)
Purification: recombinant protein using His-tag
Names used: Dicer (Dicer protein contains two RNase III domains (RNase IIIa and RNase IIIb))

Gaudin, C.; Ghazal, G.; Yoshizawa, S.; Elela, S.A.; Fourmy, D. Structure of an AAGU tetraloop and its contribution to substrate selection by yeast RNase III (2006), J. Mol. Biol., 363, 322-331.
Organisms: Saccharomyces cerevisiae
Natural substrates and products: double-stranded RNA + H2O -> 5'-phosphooligonucleotides (involved in a variety of cellular functions, including the processing of many non-coding RNAs, mRNA decay, and RNA interference, a dsRNA-binding domain recognizes its substrate by interacting with stems capped with conserved AGNN tetraloops)
Substrates and products: double-stranded RNA + H2O -> 5'-phosphooligonucleotides (a dsRNA-binding domain recognizes its substrate by interacting with stems capped with conserved AGNN tetraloops, new form of Rnt1p substrates identified lacking the conserved AGNN sequence but instead harboring an AAGU tetraloop was found at the 5' end of snoRNA 48 precursor)
Subunits: dimer
Names used: Rnt1p

Ghazal, G.; Elela, S.A. Characterization of the reactivity determinants of a novel hairpin substrate of yeast RNase III (2006), J. Mol. Biol., 363, 332-344.
Organisms: Saccharomyces cerevisiae
Natural substrates and products: double-stranded RNA + H2O -> 5'-phosphooligonucleotides (involved in a variety of cellular functions, including the processing of many non-coding RNAs, mRNA decay, and RNA interference, preferred substrate contains NGNN tetraloops)
Substrates and products: double-stranded RNA + H2O -> 5'-phosphooligonucleotides (new form of Rnt1p substrates identified harboring an AAGU tetraloop at the 5' end of snoRNA 48 precursor, reactions performed under low salt (10 mM KCl) and physiological salt (150 mM KCl) conditions, construction of substrate containing a AAAU or UUGU structure instead of AAGU showed similar efficiency under low salt conditions but strongly reduced efficiency under physiological salt conditions, stem structure is found to partially contribute t the substrate binding efficiency)
Metals and ions: KCl (substrate affinity is enhanced under low-salt (10 mM KCl) conditions)
Subunits: dimer
Names used: Rnt1p

Takeshita, D.; Zenno, S.; Lee, W.C.; Nagata, K.; Saigo, K.; Tanokura, M. Homodimeric structure and double-stranded RNA cleavage activity of the C-terminal RNase III domain of human dicer (2007), J. Mol. Biol., 374, 106-120.
Organisms: Homo sapiens
Protein: DICER1 (Q9UPY3)
Natural substrates and products: double-stranded RNA + H2O -> 5'-phosphooligonucleotides (responsible for the production of short interfering RNAs and microRNAs that induce gene silencing known as RNA interference)
Substrates and products: double-stranded RNA + H2O -> 5'-phosphooligonucleotides (114 bp in length; product: products shorter than 21 bp)
Metals and ions: Mg2+ (two ions bound around the active site, one of which is involved in the catalytic mechanism and the second in RNA substrate binding)
Variants: D1709A (strongly reduced dsRNA cleavage activity); D1713A (no significant effect on the cleavage activity); D1713K (no significant effect on the cleavage activity); D1810A (reduced dsRNA cleavage activity); DELTA1787-1799 (no significant effect on the cleavage activity); E1705A (reduced dsRNA cleavage activity); E1813A (strongly reduced dsRNA cleavage activity)
Subunits: dimer (recombinant RNase IIIb-dsRBD fragment, crystal structure analysis, and gel filtration data)
Crystal structure: recombinant RNase IIIb-dsRBD fragment by sitting drop vapor diffusion method
Cloning: expression of His-tag fused RNase IIIb-dsRBD fragment of human Dicer (residues 1649-1922) in Escherichia coli HT115
Purification: recombinant protein
Names used: Dicer (Dicer contains two RNase III domains (RNase IIIa and RNase IIIb))

Viegas, S.C.; Pfeiffer, V.; Sittka, A.; Silva, I.J.; Vogel, J.; Arraiano, C.M. Characterization of the role of ribonucleases in Salmonella small RNA decay (2007), Nucleic Acids Res., 35, 7651-7664.
Organisms: Salmonella enterica
Protein: serovar Typhimurium strain SL1344
Natural substrates and products: double-stranded RNA + H2O -> 5'-phosphooligonucleotides (enzyme plays multiple roles in the processing of rRNA and mRNA and strongly affects the decay of the sRNA MicA)
Variants: construction of an enzyme deficient mutant which has a strongly reduced growth rate compared with the wild type, the sRNA MicA is found to be extremely stable in the deficiency mutant

Comella, P.; Pontvianne, F.; Lahmy, S.; Vignols, F.; Barbezier, N.; Debures, A.; Jobet, E.; Brugidou, E.; Echeverria, M.; Saez-Vasquez, J. Characterization of a ribonuclease III-like protein required for cleavage of the pre-rRNA in the 3ETS in Arabidopsis (2008), Nucleic Acids Res., 36, 1163-1175.
Organisms: Arabidopsis thaliana
Protein: Columbia Col 0 ecotype, three different proteins named AtRTL1-AtRTL3
Natural substrates and products: double-stranded RNA + H2O -> 5'-phosphooligonucleotides (responsible for processing and maturation of RNA precursors into functional rRNA, mRNA and other small RNA); required for 3external transcribed spacer (ETS) cleavage of the pre-rRNA in vivo
Localisation: cytoplasm; nucleus
Source tissue: flower (buds, AtRTL2); leaf (AtRTL2); root (AtRTL1 and AtRTL2); seed (dry and germinating, AtRTL2); seedling (AtRTL2)
Subunits: x * 108000, calculated from the deduced amino acid sequence for AtRTL3; x * 33000, calculated from the deduced amino acid sequence for AtRTL1; dimer (2 * 45000, subunit mass calculated from the deduced amino acid sequence for AtRTL2, native mass by gel filtration, forms highly salt resistant dimers, dimer formation through disulfide bonds, dimers can be disrupted upon DTT treatment)
Molecular weight: 33000 Da (x * 33000, calculated from the deduced amino acid sequence for AtRTL1); 45000 Da (2 * 45000, subunit mass calculated from the deduced amino acid sequence for AtRTL2, native mass by gel filtration, forms highly salt resistant dimers, dimer formation through disulfide bonds, dimers can be disrupted upon DTT treatment); 108000 Da (x * 108000, calculated from the deduced amino acid sequence for AtRTL3); 110000 Da (gel filtration)
Cloning: cDNA fragment encoding amino acids 1-391, expression as His-tag fusion protein
Purification: recombinant protein using His-tag
Renaturation: renaturation by stepwise removal of urea by dialysis
Names used: AtRTL1; AtRTL2; AtRTL3; AtRTL3 (protein not detected in any of the tissues studied, possibly non-functional gene sequence)

Du, Z.; Lee, J.K.; Tjhen, R.; Stroud, R.M.; James, T.L. Structural and biochemical insights into the dicing mechanism of mouse Dicer: a conserved lysine is critical for dsRNA cleavage (2008), Proc. Natl. Acad. Sci. USA, 105, 2391-2396.
Organisms: Mus musculus
Protein: Dicer1 (Q8R418)
Natural substrates and products: double-stranded RNA + H2O -> 5'-phosphooligonucleotides (processing of precursor dsRNAs into mature microRNAs and small-interfering RNAs)
Substrates and products: double-stranded RNA + H2O -> 5'-phosphooligonucleotides (in vitro dsRNA cleavage assay with a designed 52-nt stem-loop RNA containing a 24-bp stem capped by a GCAA tetraloop as the substrate)
Variants: K1790A (significantly reduced activity); K1790R (significantly reduced activity); K1790S (significantly reduced activity); K1790T (significantly reduced activity)
Subunits: dimer (the RNase IIIb + dsRBD construct exists as a symmetric homodimer, crystal structure analysis and gel filtration, dimer is catalytically active)
Crystal structure: handing drop vapor diffusion method, crystallization of a catalytically active fragment of mouse Dicer, containing the RNase IIIb and dsRNA binding domains, in its apo and Cd2+-bound forms
Cloning: Dicer fragment RNase IIIb + dsRBD expressed as His-tag fusion protein in Escherichia coli BL21(DE3)
Purification: recombinant enzyme using His-tag
Names used: Dicer (enzyme complex containing RNAse III enzyme)

MacRae, I.J.; Doudna, J.A. Ribonuclease revisited: structural insights into ribonuclease III family enzymes (2007), Curr. Opin. Struct. Biol., 17, 138-145.
Organisms: Aquifex aeolicus, Escherichia coli, Saccharomyces cerevisiae, Giardia intestinalis, Homo sapiens
Protein: class 1 RNase III enzyme [Aquifex aeolicus, Escherichia coli, Saccharomyces cerevisiae]; class 3 RNase III enzyme [Giardia intestinalis]; class 2 RNase III enzyme [Homo sapiens]
Metals and ions: Mg2+ [Escherichia coli, Aquifex aeolicus]; Mn2+ [Aquifex aeolicus]
Subunits: homodimer [Escherichia coli, Saccharomyces cerevisiae, Aquifex aeolicus]; monomer [Giardia intestinalis]; monomer (biochemical experiments indicate that Drosha functions as a monomer, with its ribonuclease domains forming an internal dimer structure) [Homo sapiens]
Names used: Dicer [Giardia intestinalis]; Drosha [Homo sapiens]; exodeoxyribonuclease III [Saccharomyces cerevisiae]; ribonuclease III [Escherichia coli]; RNase III [Escherichia coli, Homo sapiens, Saccharomyces cerevisiae, Giardia intestinalis, Aquifex aeolicus]; RNT1 [Saccharomyces cerevisiae, Giardia intestinalis]

Gan, J.; Shaw, G.; Tropea, J.E.; Waugh, D.S.; Court, D.L.; Ji, X. A stepwise model for double-stranded RNA processing by ribonuclease III (2008), Mol. Microbiol., 67, 143-154.
Organisms: Aquifex aeolicus
Protein: rnc (O67082)
Metals and ions: Mg2+ (two Mg2+ ions are required for the cleavage of each phosphodiester bond)
Crystal structure: three crystal structures of RNase III in complex with double-stranded RNA are solved at resolutions ranging from 1.7 to 2.9 A
Names used: RNase III

Watkins, K.P.; Kroeger, T.S.; Cooke, A.M.; Williams-Carrier, R.E.; Friso, G.; Belcher, S.E.; van Wijk, K.J.; Barkan, A. A ribonuclease III domain protein functions in group II intron splicing in maize chloroplasts (2007), Plant Cell, 19, 2606-2623.
Organisms: Zea mays
Protein: RNC1 (A6YSL1)
Localisation: chloroplast; chloroplast stroma
Source tissue: leaf
pH optimum: 7.5 (endonuclease assay)
Temperature optimum: 25 °C (endonuclease assay)
Storage: -20°C, 40 mM Tris-HCl, pH 7.5, 300 mM NaCl, 1 mM EDTA, 5 mM 2-mercaptoethanol, 50% glycerol
Cloning: into the pMAL-c2X vector, containing a TEV protease cleavage site at the EcoRI site, for expression in Escherichia coli Rosetta 2 cells
Purification: purified by affinity chromatography on amylose-coupled agarose resin, recombinant RNC1 binds RNA but lacks endonuclease activity
Names used: ribonuclease III; RNase III; RNC1 (plant specific protein that contains two RNase III domains)

Zenke, K.; Kim, K.H. Functional characterization of the RNase III gene of rock bream iridovirus (2008), Arch. Virol., 153, 1651-1656.
Organisms: Rock bream iridovirus, Rock bream iridovirus RBIV
Protein: Q5YF04 (RBIV) [Rock bream iridovirus, Rock bream iridovirus RBIV]
Substrates and products: double-stranded RNA + H2O -> 5'-phosphooligonucleotides [Rock bream iridovirus, Rock bream iridovirus RBIV]; dsDNA + H2O -> ? [Rock bream iridovirus, Rock bream iridovirus RBIV]; single-stranded RNA + H2O -> 5'-phosphooligonucleotides [Rock bream iridovirus, Rock bream iridovirus RBIV]
Metals and ions: Mg2+ (dsRNA substrate is cleaved by the RBIV RNase III at high concentrations of Mg2+ (5-20 mM) and at low salt concentration (50 mM)) [Rock bream iridovirus]; Mn2+ (substrate dsRNA is cleaved at low concentrations of Mn2+ (0.5-1 mM) at low salt concentration (50 mM) and is cleaved by increasing Mn2+ (5-20 mM) at 200 mM salt) [Rock bream iridovirus]
Inhibitors (-): NaCl (completely inhibited at 200 mM NaCl (within physiological ranges) irrespective of Mg2+ concentrations (0.5-20 mM)) [Rock bream iridovirus]
Molecular weight: 30900 Da (calculated from sequence) [Rock bream iridovirus]; 31090 Da (of the His-tag fused protein, SDS-PAGE) [Rock bream iridovirus]
Cloning: expressed in Escherichia coli BL21(DE3) [Rock bream iridovirus]
Purification: six-His fusion protein is purified from the soluble fraction using Ni-nitrilotriacetic resin [Rock bream iridovirus]
Names used: RBIV RNase III [Rock bream iridovirus]; RNase III [Rock bream iridovirus]

Lavoie, M.; Abou Elela, S. Yeast ribonuclease III uses a network of multiple hydrogen bonds for RNA binding and cleavage (2008), Biochemistry, 47, 8514-8526.
Organisms: Saccharomyces cerevisiae
Protein: RNT1 (Q02555)
Substrates and products: design of series of bipartite substrates permitting the distinction between binding and cleavage defects. Each substrate is engineered to carry a single or multiple 2'-O-methyl or 2'-fluoro ribonucleotide substitutions to prevent the formation of hydrogen bonds with a specific nucleotide or group of nucleotides. Introduction of 2'-O-methyl ribonucleotides near the cleavage site increases the rate of catalysis, indicating that 2'-OH are not required for cleavage. Substitution of nucleotides in known Rnt1p binding site with 2'-O-methyl ribonucleotides inhibits cleavage while single 2'-fluoro ribonucleotide substitutions does not. This indicates that while no single 2'-OH is essential for Rnt1p cleavage, small changes in the substrate structure are not tolerated
kcat: Rnt1p cleavage of bipartite substrates: 0.087 1/s for EL11:TL as a substrate, 0.248 1/s for EL18-EM:TL as a substrate, 0.55 1/s for EL11-EM:TL as a substrate, 0.302 1/s for EL11-EM+1:TL as a substrate, 0.4 1/s for EL11-5'3'M:TL as a substrate, 0.55 1/s for EL11-dT:TL as a substrate, 0.028 1/s for EL11-ES:TL as a substrate, 0.042 1/s for EL11-5'stemM:TL as a substrate, 0.03 1/s for EL11-A6M:TL as a substrate. Rnt1p cleavage of 2'-fluoro-modified substrate: 0.07 1/s for EL11:TL as a substrate, 0.0283 1/s for EL11-A6F:TL as a substrate, 0.026 1/s for EL11-G7F:TL as a substrate, 0.016 1/s for EL11-C10F:TL as a substrate, 0.026 1/s for EL11-AAGU:TL as a substrate, 0.0115 1/s for EL11-AAGU-A6F:TL as a substrate, 0.013 1/s for EL11-AAGU-A7F:TL as a substrate, 0.0078 1/s for EL11-AAGU-C10F:TL as a substrate, 0.0183 1/s for EL11:TL as a substrate. DELTAN-term cleavage of 2'-fluoro-modified substrate: 0.022 1/s for EL11-A6F:TL as a substrate, 0.012 1/s for EL11-G7F:TL as a substrate, 0.012 1/s for EL11-C10F:TL as a substrate, 0.01 1/s for EL11-AAGU:TL as a substrate, 0.0085 1/s for EL11-AAGU-A6F:TL as a substrate, 0.0073 1/s for EL11-AAGU-A7F:TL as a substrate, 0.00783 1/s for EL11-AAGU-C10F:TL as a substrate
Names used: ribonuclease III; Rnt1p

Dincbas-Renqvist, V.; Pepin, G.; Rakonjac, M.; Plante, I.; Ouellet, D.L.; Hermansson, A.; Goulet, I.; Doucet, J.; Samuelsson, B.; Radmark, O.; Provost, P. Human Dicer C-terminus functions as a 5-lipoxygenase binding domain (2009), Biochim. Biophys. Acta, 1789, 99-108.
Organisms: Homo sapiens
Natural substrates and products: double-stranded RNA + H2O -> 5'-phosphooligonucleotides; ability of Dicer C-terminus to interact with 5-lipoxygenase
Source tissue: HEK-293 cell; HeLa cell
Variants: various deletion mutants of human Dicer
Cloning: expressed as a 6ΓHis-tagged fragment in Escherichia coli BL21 strain
Purification: purified on a Ni2+-NTA superflow column
Names used: Dicer; ribonuclease III

Ji, X. The mechanism of RNase III action: how dicer dices (2008), Curr. Top. Microbiol. Immunol., 320, 99-116.
Organisms: Bacteria
Natural substrates and products: Dicer functions as a dsRNA-processing enzyme, producing small interfering RNA (siRNA). Dicer plays important roles in RNA processing, posttranscriptional gene expression control, and defense against virus infection. Bacterial RNase III functions not only as a processing enzyme, but also as a binding protein that binds dsRNA without cleaving it
Substrates and products: dsRNA + H2O -> mature RNA
Metals and ions: Mg2+; Mn2+
Subunits: composed of an endonuclease domain (endoND) followed by a dsRNA-binding domain (dsRBD)
Names used: Dicer; ribonuclease III; RNase III

Kim, K.S.; Manasherob, R.; Cohen, S.N. YmdB: a stress-responsive ribonuclease-binding regulator of E. coli RNase III activity (2008), Genes Dev., 22, 3497-3508.
Organisms: Escherichia coli
Inhibitors (-): YmdB (stress-responsive ribonuclease-binding regulator of Escherichia coli RNase III activity. Interacting with a site in the RNase III catalytic region. Expression of YmdB is transcriptionally activated by both cold-shock stress and the entry of cells into stationary phase, and that this activation requires the delta-factor-encoding gene, rpoS)
Names used: E. coli RNase III; RNase III

Sello, J.K.; Buttner, M.J. The gene encoding RNase III in Streptomyces coelicolor is transcribed during exponential phase and is required for antibiotic production and for proper sporulation (2008), J. Bacteriol., 190, 4079-4083.
Organisms: Streptomyces coelicolor
Natural substrates and products: the gene encoding RNase III in Streptomyces coelicolor is transcribed during exponential phase and is required for antibiotic production and for proper sporulation
Variants: constructed RNase III null mutant, phenotypic analysis
Names used: RNase III

Xu, W.; Huang, J.; Cohen, S.N. Autoregulation of AbsB (RNase III) expression in Streptomyces coelicolor by endoribonucleolytic cleavage of absB operon transcripts (2008), J. Bacteriol., 190, 5526-5530.
Organisms: Streptomyces coelicolor
Protein: rnc (Q9ZBQ7) (J15501 wild-type strain and C120 absB mutant strain)
Natural substrates and products: Streptomyces coelicolor absB gene encodes an RNase III family endoribonuclease and is essential for antibiotic biosynthesis. AbsB controls its own expression by sequentially and site specifically cleaving stem-loop segments of its polycistronic transcript
Substrates and products: dsRNA + H2O -> mature RNA (members of tRNase III family, which have been implicated in the processing of pre-rRNA, rRNA, polycistronic mRNAs, and small regulatory RNAs, normally cleave duplex segments of RNAs configured as stem-loop structures and are ubiquitous among prokaryotes, eukaryotes, and archaea)
Cloning: expressed in Escherichia coli strain BL21
Names used: AbsB; RNase III

Carzaniga, T.; Briani, F.; Zangrossi, S.; Merlino, G.; Marchi, P.; Deho, G. Autogenous regulation of Escherichia coli polynucleotide phosphorylase expression revisited (2009), J. Bacteriol., 191, 1738-1748.
Organisms: Bacteria
Protein: several strains used
Substrates and products: RNase III creates the substrate for PNPase that degrades the small RNA37, thus destroying the double-stranded 5' stem
Variants: several pnp alleles constructed. Deletion DELTApnpL1001, which removes the upper (central) part of the large stem-loop (SL1) that serves as a substrate for RNase III

Meng, W.; Nicholson, R.H.; Nathania, L.; Pertzev, A.V.; Nicholson, A.W. New approaches to understanding double-stranded RNA processing by ribonuclease III purification and assays of homodimeric and heterodimeric forms of RNase III from bacterial extremophiles and mesophiles (2008), Methods Enzymol., 447, 119-129.
Organisms: Aquifex aeolicus, Escherichia coli, Thermotoga maritima
Protein: rnc (O67082) [Aquifex aeolicus]; rnc (Q9X0I6) [Thermotoga maritima]
Substrates and products: double-stranded RNA + H2O -> 5'-phosphooligonucleotides [Escherichia coli, Aquifex aeolicus, Thermotoga maritima]; cleave internally 32P-labeled R1.1(WC) RNA [Aquifex aeolicus]; cleaves internally 32P-labeled R1.1(WC) RNA [Escherichia coli, Thermotoga maritima]
Subunits: heterodimer [Aquifex aeolicus]; heterodimer (preparation of artificial heterodimers of RNase III, which are providing new insight on the subunit and domain interactions involved in dsRNA recognition and cleavage) [Escherichia coli]
Thermal stability: hyperthermophilic bacterium [Aquifex aeolicus, Thermotoga maritima]
Crystal structure: Aquifex aeolicus RNase III also has been cocrystallized with dsRNA or specific hairpin substrates [Aquifex aeolicus]
Cloning: expressed in Escherichia coli BLR(DE3) cells [Escherichia coli]; expression in Escherichia coli BL21(DE3)rnc105,recA [Aquifex aeolicus, Thermotoga maritima]
Purification: affinity chromatography. RNase III heterodimers also can be purified from the inclusion body [Escherichia coli]; Ni2+ affinity column [Aquifex aeolicus, Thermotoga maritima]
Names used: Aa-RNase III [Aquifex aeolicus]; ribonuclease III [Escherichia coli, Aquifex aeolicus, Thermotoga maritima]; RNase III [Escherichia coli, Aquifex aeolicus, Thermotoga maritima]; Tm-RNase III [Thermotoga maritima]